MNXR164966: reaction in the MetaNetX namespace

Reaction: a [histone H3]-N6,N6-dimethyl-L-lysine-4 + formaldehyde + CO2 + succinate = a [histone H3] N6,N6,N6-trimethyl-L-lysine-4 + 2-oxoglutarate + O2
Mass and charge balanced.
Compounds:
- a [histone H3]-N6,N6-dimethyl-L-lysine-4 (MNXM1089748; metacycM:Histone-H3-K4m2), C8H17N2O*2, charge 1, SMILES [*]N[C@@H](CCCC[NH+](C)C)C([*])=O
- formaldehyde (MNXM1364673; chebi:16842), CH2O, charge 0, SMILES [H]C([H])=O
- CO2 (MNXM13; chebi:16526), CO2, charge 0, SMILES O=C=O
- succinate (MNXM25; chebi:30031), C4H4O4, charge -2, SMILES O=C([O-])CCC(=O)[O-]
- a [histone H3] N6,N6,N6-trimethyl-L-lysine-4 (MNXM1089749; metacycM:Histone-H3-K4m3), C9H19N2O*2, charge 1, SMILES [*]N[C@@H](CCCC[N+](C)(C)C)C([*])=O
- 2-oxoglutarate (MNXM1368744; chebi:16810), C5H4O5, charge -2, SMILES O=C([O-])CCC(=O)C(=O)[O-]
- O2 (MNXM735438; chebi:15379), O2, charge 0, SMILES O=O

The same reaction in each source database:
- MetaCyc RXN-20622: a [histone H3] N6,N6,N6-trimethyl-L-lysine-4 + 2-oxoglutarate + dioxygen => a [histone H3]-N6,N6-dimethyl-L-lysine-4 + formaldehyde + succinate + CO2
